# Eprazinone
KEGG drug group DG01072

Members:
  D07902  Eprazinone (INN)
  D01106  Eprazinone hydrochloride (JAN)  <JP>

Comment:
  ATC code: R05CB04
